Transforming growth factor-beta (TGFB) signaling pathway
Emerging Molecular Biology of Pancreatic Cancer. Ralph H. Hruban, et al. Gastrointest Cancer Res. 2008 Jul-Aug;2(4 Suppl 2):S10-S15. PMC2661541, F1

The transforming growth factor-beta (TGF-β) signaling pathway. Abbreviations: SMAD4 = homologue of Mothers Against Decapentaplegic, Drosophila 4, (MADH4); SARA = SMAD anchor for receptor activation.

Possible Homo sapiens genes, matched automatically to the figure's text: SMAD2, SMAD3, SMAD4
